MNXR203111: reaction in the MetaNetX namespace

Reaction: 2-dehydro-D-galactonate = 3-hydroxypyruvate + D-glyceraldehyde
Mass and charge balanced.
Compounds:
- 2-dehydro-D-galactonate (MNXM34979; chebi:28023), C6H9O7, charge -1, SMILES O=C([O-])C(=O)[C@@H](O)[C@@H](O)[C@H](O)CO
- 3-hydroxypyruvate (MNXM392; chebi:17180), C3H3O4, charge -1, SMILES O=C([O-])C(=O)CO
- D-glyceraldehyde (MNXM435; chebi:17378), C3H6O3, charge 0, SMILES O=C[C@H](O)CO

The same reaction in each source database:
- Rhea 80051: D-glyceraldehyde + 3-hydroxypyruvate = 2-dehydro-D-galactonate
